MNXR164415: RXN-9035.c.metaexp.CPD-12575_CPD-9487

Reaction: UDP + 3 H(+) + medicagenate-28-O-beta-D-glucoside = UDP-alpha-D-glucose + Medicagenic acid
Mass and charge balanced.
Compounds:
- UDP (MNXM1102128; chebi:58223), C9H11N2O12P2, charge -3, SMILES O=C1C=CN([C@@H]2O[C@H](COP(=O)([O-])OP(=O)([O-])[O-])[C@@H](O)[C@H]2O)C(=O)N1
- H(+) (MNXM1; mnx:PROTON), H, charge 1, SMILES [H+]
- medicagenate-28-O-beta-D-glucoside (MNXM61275; metacycM:CPD-9487), C36H54O11, charge -2, SMILES CC1(C)CC[C@]2(C(=O)[O-])CC[C@]3(C)C(=CC[C@@H]4[C@@]5(C)C[C@H](O)[C@H](O[C@@H]6O[C@H](CO)[C@@H](O)[C@H](O)[C@H]6O)[C@@](C)(C(=O)[O-])[C@@H]5CC[C@]43C)[C@@H]2C1
- UDP-alpha-D-glucose (MNXM1364019; chebi:58885), C15H22N2O17P2, charge -2, SMILES O=C1C=CN([C@@H]2O[C@H](COP(=O)([O-])OP(=O)([O-])O[C@H]3O[C@H](CO)[C@@H](O)[C@H](O)[C@H]3O)[C@@H](O)[C@H]2O)C(=O)N1
- Medicagenic acid (MNXM732123; chebi:167977), C30H46O6, charge 0, SMILES CC1(C)CC[C@]2(C(=O)O)CC[C@]3(C)C(=CC[C@@H]4[C@@]5(C)C[C@H](O)[C@H](O)[C@@](C)(C(=O)O)[C@@H]5CC[C@]43C)[C@@H]2C1
EC numbers: 2.4.1; 2.4.1.-

The same reaction in each source database:
- MetaCyc RXN-19687: UDP-alpha-D-glucose + medicagenate => medicagenate-28-O-beta-D-glucoside + UDP + H+
- ModelSEED rxn37396 (RXN-9035.c.metaexp.CPD-12575_CPD-9487): UDP-glucose + 2-beta,3-beta-Dihydroxyolean-12-ene-23,28-dioic acid = UDP + 28-Glc-medicagenic acid
